Organism: Homo sapiens

Regulation collected from pathway and interaction resources:
- Binding partners, no direction known: CSTF2 [HPRD, SPIKE; PMID 16169070, 16713569]; ECI2 [HINT, IntAct; PMID 27499296, 33961781]; EEF1G [HPRD, Lit-BM-17, SPIKE; PMID 16169070, 15383276, 16713569]; HTT [Lit-BM-17, SPIKE; PMID 15383276, 16713569]; PAFAH1B3 [HPRD, SPIKE; PMID 16169070]; SERPINB9 [HPRD, SPIKE; PMID 16169070]; STAT3 [InnateDB, Lit-BM-17; PMID 21988832]; TIMP1 [HPRD, SPIKE; PMID 16169070]

Intercellular roles and location: intracellular

Target: ECH1
Identifier: Q13011
Protein name: Delta(3,5)-Delta(2,4)-dienoyl-CoA isomerase, mitochondrial